Purine metabolism
Source: KEGG, through Pathway Commons. Organism: Saccharomyces cerevisiae.
Linked maps: Alanine, aspartate and glutamate metabolism; Folate biosynthesis; Glycine, serine and threonine metabolism; Glyoxylate and dicarboxylate metabolism; Histidine metabolism; Pentose phosphate pathway; Riboflavin metabolism; Thiamine metabolism; Urea cycle and metabolism of amino groups
Genes (4): GUK1, IMD3, PGM1, RNR3
Small molecules (73): (-)-ureidoglycolic acid; (6S)-5,6,7,8-tetrahydrofolic acid; (S)-(+)-allantoin; 10-formyltetrahydrofolic acid; 2'-deoxyadenosine; 2'-deoxyguanosine; 2'-deoxyinosine; 2'-deoxyinosine-5'-diphosphate; 2-Deoxy-D-ribose 1-phosphate; 2-formamido-N(1)-(5-phospho-D-ribosyl)acetamidine; 3',5'-cyclic AMP; 3',5'-cyclic GMP; 3'-phospho-5'-adenylyl sulfate; 5'-adenylyl sulfate; 5'-xanthylic acid; 5-O-phosphono-alpha-D-ribofuranosyl diphosphate; 5-amino-1-(5-phospho-D-ribosyl)imidazole-4-carboxylic acid; 5-amino-1-(5-phospho-beta-D-ribosyl)imidazole; 5-aminoimidazole-4-carboxamide; 5-formamido-1-(5-phospho-D-ribosyl)imidazole-4-carboxamide; 5-phospho-beta-D-ribosylamine; 9H-xanthine; ADP; ADP-D-ribose; AICA ribonucleotide; ATP; GDP; GTP; H2O; IDP; IMP; ITP; L-aspartic acid; L-glutamic acid; L-glutamine; N(1)-(5-phospho-D-ribosyl)glycinamide; N-(N-formylglycyl)-5-O-phosphono-beta-D-ribofuranosylamine; P(1),P(3)-bis(5'-adenosyl) triphosphate; P(1),P(4)-bis(5'-adenosyl) tetraphosphate; Ribose 5-phosphate; SAICAR; Thioredoxin; Xanthine; adenine; adenosine; adenosine 5'-monophosphate; allantoic acid; alpha-D-ribose 1-phosphate; ammonia; carbon dioxide; dADP; dATP; dGDP; dGTP; dITP; diphosphoric acid; fumaric acid; glycine; glyoxylic acid; guanine; guanosine; guanosine 3',5'-bis(diphosphate); guanosine 3'-diphosphate 5'-triphosphate; guanosine 5'-monophosphate; hypoxanthine; inosine; phosphoenolpyruvic acid; phosphoric acid; pyruvic acid; sulfuric acid; thioredoxin disulfide; urea; xanthosine
These relations were computed from reaction records, so a cited paper may support only one of the underlying steps.

Relations between its molecules:
5'-xanthylic acid is consumed under control of IMD3.
Each of Thioredoxin, dADP, thioredoxin disulfide, dGDP is consumed under control of RNR3.
Each of alpha-D-ribose 1-phosphate, Ribose 5-phosphate is consumed under control of PGM1.
Each of ADP, GDP is consumed under control of GUK1.
IMP is consumed under control of IMD3 [PMID 7903306].
guanosine 5'-monophosphate is consumed under control of GUK1 [PMID 177353, 211390, 6248551, 8663313].
5-amino-1-(5-phospho-beta-D-ribosyl)imidazole is used to produce 2-formamido-N(1)-(5-phospho-D-ribosyl)acetamidine, 5-amino-1-(5-phospho-D-ribosyl)imidazole-4-carboxylic acid, ATP.
H2O is used to produce ADP [PMID 17662945]; GDP, guanosine 5'-monophosphate, phosphoric acid.
(-)-ureidoglycolic acid is used to produce allantoic acid, ammonia, glyoxylic acid.
ATP is used to produce 3',5'-cyclic AMP, GTP, phosphoric acid; ADP [PMID 11594753, 17662945].
Each of glycine, 5-phospho-beta-D-ribosylamine is used to produce N(1)-(5-phospho-D-ribosyl)glycinamide.
(6S)-5,6,7,8-tetrahydrofolic acid is used to produce 10-formyltetrahydrofolic acid [PMID 12937168, 16171773, 19948730]; AICA ribonucleotide, N(1)-(5-phospho-D-ribosyl)glycinamide.
10-formyltetrahydrofolic acid is used to produce (6S)-5,6,7,8-tetrahydrofolic acid [PMID 2147474, 8567683, 11096114, 11381136, 12450384, 12937168 and 3 more]; 5-formamido-1-(5-phospho-D-ribosyl)imidazole-4-carboxamide [PMID 8567683, 11096114, 18388293]; N-(N-formylglycyl)-5-O-phosphono-beta-D-ribofuranosylamine.
5'-xanthylic acid is used to produce IMP, L-glutamic acid; adenosine 5'-monophosphate, guanosine 5'-monophosphate [PMID 7706277, 8089153].
Each of (S)-(+)-allantoin, urea is used to produce allantoic acid.
Thioredoxin is used to produce dADP, dGDP, thioredoxin disulfide.
GTP is used to produce ATP [PMID 1851158, 9488696, 10799505, 11277919, 12972261, 13211603 and 1 more]; 3',5'-cyclic GMP, GDP, phosphoric acid.
L-glutamic acid is used to produce 5'-xanthylic acid, ATP, L-glutamine, N-(N-formylglycyl)-5-O-phosphono-beta-D-ribofuranosylamine.
adenosine 5'-monophosphate is used to produce 5'-xanthylic acid, ATP, L-glutamine, adenosine, ammonia.
ITP is used to produce ATP; IDP [PMID 8995405, 9364474, 10510450, 11929769, 12694193, 12888562].
ammonia is used to produce (-)-ureidoglycolic acid, 2'-deoxyadenosine, adenosine, adenosine 5'-monophosphate, guanosine 5'-monophosphate.
dADP is used to produce Thioredoxin, pyruvic acid; dATP [PMID 1851158, 9488696, 10799505, 11277919, 12972261, 13211603 and 1 more].
guanine is used to produce 2'-deoxyguanosine, guanosine [PMID 2104852, 3029074, 6771276]; guanosine 5'-monophosphate.
dATP is used to produce ATP, dADP [PMID 1851158, 9488696, 10799505, 11277919, 12972261, 13211603 and 1 more]; phosphoenolpyruvic acid.
alpha-D-ribose 1-phosphate is used to produce Ribose 5-phosphate, adenosine, guanosine, inosine, xanthosine.
adenosine is used to produce adenosine 5'-monophosphate [PMID 227870, 2999129, 6281270, 9843365]; adenine, alpha-D-ribose 1-phosphate, ammonia; inosine [PMID 3182793].
3',5'-cyclic GMP is used to produce guanosine 5'-monophosphate.
dGTP is used to produce ATP, dGDP [PMID 1851158, 9488696, 10799505, 11277919, 12972261, 13211603 and 1 more].
guanosine 3'-diphosphate 5'-triphosphate is used to produce guanosine 3',5'-bis(diphosphate).
adenine is used to produce adenosine.
guanosine is used to produce guanine [PMID 2104852, 3029074, 6771276]; alpha-D-ribose 1-phosphate.
ADP is used to produce ATP [PMID 18469, 40615, 177353, 211388, 211390, 1278465 and 34 more]; adenosine 5'-monophosphate [PMID 211388, 2542324, 5484814, 6182143, 10215863, 10400613 and 3 more]; guanosine 5'-monophosphate [PMID 177353, 211390, 6248551, 8663313, 10400613, 11041857 and 2 more]; P(1),P(4)-bis(5'-adenosyl) tetraphosphate.
glyoxylic acid is used to produce (-)-ureidoglycolic acid.
ADP-D-ribose is used to produce adenosine 5'-monophosphate [PMID 17052728, 18462755, 21389046]; Ribose 5-phosphate.
Each of L-aspartic acid, fumaric acid is used to produce SAICAR.
5-O-phosphono-alpha-D-ribofuranosyl diphosphate is used to produce AICA ribonucleotide, guanosine 5'-monophosphate.
2'-deoxyguanosine is used to produce 2-Deoxy-D-ribose 1-phosphate, guanine [PMID 2104852, 3029074, 6771276].
IMP is used to produce 5'-xanthylic acid [PMID 7903306].
2'-deoxyadenosine is used to produce ammonia; 2'-deoxyinosine [PMID 3182793].
guanosine 5'-monophosphate is used to produce 5'-xanthylic acid, 5-O-phosphono-alpha-D-ribofuranosyl diphosphate, ADP, ATP, GDP, L-glutamine, ammonia, guanine.
hypoxanthine is used to produce inosine [PMID 2104852, 3029074, 6771276].
Each of 3',5'-cyclic AMP, P(1),P(3)-bis(5'-adenosyl) triphosphate is used to produce adenosine 5'-monophosphate.
GDP is used to produce ATP [PMID 177353, 211390, 6248551, 8663313]; ADP, GTP; guanosine 5'-monophosphate [PMID 177353, 211390, 6248551, 8663313, 9556635, 10400613 and 6 more].
inosine is used to produce adenosine, alpha-D-ribose 1-phosphate; hypoxanthine [PMID 2104852, 3029074, 6771276].
guanosine 3',5'-bis(diphosphate) is used to produce guanosine 3'-diphosphate 5'-triphosphate.
5'-adenylyl sulfate is used to produce ATP, P(1),P(4)-bis(5'-adenosyl) tetraphosphate, sulfuric acid; 3'-phospho-5'-adenylyl sulfate [PMID 9576487, 9668121, 9771708].
Each of 9H-xanthine, Xanthine is used to produce xanthosine.
Ribose 5-phosphate is used to produce alpha-D-ribose 1-phosphate.
IDP is used to produce ITP; IMP [PMID 10948193, 11041856, 14529283].
3'-phospho-5'-adenylyl sulfate is used to produce 5'-adenylyl sulfate, ATP.
L-glutamine is used to produce 2-formamido-N(1)-(5-phospho-D-ribosyl)acetamidine, L-glutamic acid, adenosine 5'-monophosphate, guanosine 5'-monophosphate.
xanthosine is used to produce 9H-xanthine, Xanthine, alpha-D-ribose 1-phosphate.
thioredoxin disulfide is used to produce Thioredoxin.
SAICAR is used to produce 5-amino-1-(5-phospho-D-ribosyl)imidazole-4-carboxylic acid, ATP, L-aspartic acid, fumaric acid; AICA ribonucleotide [PMID 8366112, 10958654, 18388293].
N(1)-(5-phospho-D-ribosyl)glycinamide is used to produce 5-phospho-beta-D-ribosylamine, ATP, N-(N-formylglycyl)-5-O-phosphono-beta-D-ribofuranosylamine, glycine; (6S)-5,6,7,8-tetrahydrofolic acid [PMID 2147474, 11381136, 12450384, 18388293].
5-formamido-1-(5-phospho-D-ribosyl)imidazole-4-carboxamide is used to produce 10-formyltetrahydrofolic acid, AICA ribonucleotide.
AICA ribonucleotide is used to produce (6S)-5,6,7,8-tetrahydrofolic acid, 5-formamido-1-(5-phospho-D-ribosyl)imidazole-4-carboxamide [PMID 8567683, 11096114, 18388293]; 5-O-phosphono-alpha-D-ribofuranosyl diphosphate, 5-aminoimidazole-4-carboxamide, SAICAR.
2-formamido-N(1)-(5-phospho-D-ribosyl)acetamidine is used to produce 5-amino-1-(5-phospho-beta-D-ribosyl)imidazole, ATP, L-glutamine, N-(N-formylglycyl)-5-O-phosphono-beta-D-ribofuranosylamine.
5-aminoimidazole-4-carboxamide is used to produce AICA ribonucleotide.
phosphoric acid is used to produce ITP.
sulfuric acid is used to produce 5'-adenylyl sulfate.
5-amino-1-(5-phospho-D-ribosyl)imidazole-4-carboxylic acid is used to produce 5-amino-1-(5-phospho-beta-D-ribosyl)imidazole, SAICAR.
2-Deoxy-D-ribose 1-phosphate is used to produce 2'-deoxyguanosine [PMID 2104852, 3029074, 6771276].
dITP is used to produce 2'-deoxyinosine-5'-diphosphate, ATP.
2'-deoxyinosine-5'-diphosphate is used to produce dITP.
dGDP is used to produce Thioredoxin; dGTP [PMID 1851158, 9488696, 10799505, 11277919, 12972261, 13211603 and 1 more].
2'-deoxyinosine is used to produce 2'-deoxyadenosine.
allantoic acid is used to produce (-)-ureidoglycolic acid, (S)-(+)-allantoin, urea.
pyruvic acid is used to produce dADP, phosphoenolpyruvic acid.
N-(N-formylglycyl)-5-O-phosphono-beta-D-ribofuranosylamine is used to produce 10-formyltetrahydrofolic acid, 2-formamido-N(1)-(5-phospho-D-ribosyl)acetamidine, L-glutamic acid, N(1)-(5-phospho-D-ribosyl)glycinamide.
phosphoenolpyruvic acid is used to produce dATP, pyruvic acid.
IMD3 controls production of 5'-xanthylic acid [PMID 7903306]; IMP [PMID 218932, 12009299, 16359702].
GUK1 controls production of ADP, GDP, guanosine 5'-monophosphate.
PGM1 controls production of Ribose 5-phosphate, alpha-D-ribose 1-phosphate.
RNR3 controls production of Thioredoxin, dADP, dGDP, thioredoxin disulfide.
5-amino-1-(5-phospho-beta-D-ribosyl)imidazole reacts with ADP, carbon dioxide, phosphoric acid.
H2O reacts with ATP [PMID 17662945]; GTP [PMID 7663943, 8068008]; GDP.
(-)-ureidoglycolic acid reacts with urea.
ATP reacts with GDP.
glycine reacts with 5-phospho-beta-D-ribosylamine.
(6S)-5,6,7,8-tetrahydrofolic acid reacts with 5-formamido-1-(5-phospho-D-ribosyl)imidazole-4-carboxamide, N-(N-formylglycyl)-5-O-phosphono-beta-D-ribofuranosylamine.
10-formyltetrahydrofolic acid reacts with N(1)-(5-phospho-D-ribosyl)glycinamide [PMID 2147474, 11381136, 12450384, 18388293]; AICA ribonucleotide [PMID 8567683, 11096114, 18388293].
5'-xanthylic acid reacts with L-glutamine, ammonia.
Each of Thioredoxin, ITP reacts with ADP.
Each of GTP, dGTP reacts with ADP [PMID 1851158, 9488696, 10799505, 11277919, 12972261, 13211603 and 1 more].
L-glutamic acid reacts with 2-formamido-N(1)-(5-phospho-D-ribosyl)acetamidine, ADP, adenosine 5'-monophosphate, diphosphoric acid, guanosine 5'-monophosphate, phosphoric acid.
adenosine 5'-monophosphate reacts with ADP, diphosphoric acid, guanosine 5'-monophosphate.
ammonia reacts with 2'-deoxyinosine, carbon dioxide, glyoxylic acid, inosine.
dADP reacts with phosphoenolpyruvic acid, thioredoxin disulfide.
guanine reacts with 5-O-phosphono-alpha-D-ribofuranosyl diphosphate, alpha-D-ribose 1-phosphate; 2-Deoxy-D-ribose 1-phosphate [PMID 2104852, 3029074, 6771276].
dATP reacts with ADP [PMID 1851158, 9488696, 10799505, 11277919, 12972261, 13211603 and 1 more]; pyruvic acid.
alpha-D-ribose 1-phosphate reacts with 9H-xanthine, Xanthine, adenine, hypoxanthine.
Each of adenosine, guanosine, 2'-deoxyguanosine, inosine, guanosine 3',5'-bis(diphosphate), IDP, xanthosine, SAICAR, N(1)-(5-phospho-D-ribosyl)glycinamide, 2-formamido-N(1)-(5-phospho-D-ribosyl)acetamidine reacts with phosphoric acid.
carbon dioxide reacts with glyoxylic acid.
ADP reacts with GDP [PMID 177353, 211390, 6248551, 8663313]; 2-formamido-N(1)-(5-phospho-D-ribosyl)acetamidine, 3'-phospho-5'-adenylyl sulfate, N(1)-(5-phospho-D-ribosyl)glycinamide, SAICAR, dITP.
L-aspartic acid reacts with 5-amino-1-(5-phospho-D-ribosyl)imidazole-4-carboxylic acid.
5-O-phosphono-alpha-D-ribofuranosyl diphosphate reacts with 5-aminoimidazole-4-carboxamide.
Each of guanosine 5'-monophosphate, 5'-adenylyl sulfate, AICA ribonucleotide reacts with diphosphoric acid.
fumaric acid reacts with AICA ribonucleotide.
L-glutamine reacts with N-(N-formylglycyl)-5-O-phosphono-beta-D-ribofuranosylamine.
thioredoxin disulfide reacts with dGDP.